Automatic matches of the figure's words to Homo sapiens gene names (unchecked): AGRN, MUSK, DOK7, PTBP1, RAPSN

Caption: A greatly simplified model of the Dok-7/MuSK pathway for postsynaptic specialization of the mammalian NMJ. Dok-7 can activate MuSK and induce Rapsyn-dependent AChR clustering even in the absence of neural Agrin; however MuSK requires both Dok-7 and Agrin to form functional NMJs in vivo. Many of the molecular mechanisms underlying these signaling events have yet to be determined. AChR, acetylcholine receptor; PH, pleckstrin homology; PTB, phosphotyrosine binding; Y, tyrosine residue in each SH2 target motif of Dok-7.
Paper: Dok-7/MuSK signaling and a congenital myasthenic syndrome. Y Yamanashi, et al. Acta Myol. 2008 Jul;27(1):25-29. PMC2859609, F1
Pathway figure: A greatly simplified model of the Dok-7/MuSK pathway for postsynaptic specialization of the mammalian NMJ
